MNXR178208: RCSC-RXN.c

Reaction: ATP + RCSC-MONOMER = ADP + PHOSPHO-RCSC
Not balanced or not checked.
Compounds:
- ATP (MNXM3; chebi:30616), C10H12N5O13P3, charge -4, SMILES NC1=NC=NC2=C1N=CN2[C@@H]1O[C@H](COP(=O)([O-])OP(=O)([O-])OP(=O)([O-])[O-])[C@@H](O)[C@H]1O
- RCSC-MONOMER (MNXM681077; seedM:cpd29555)
- ADP (MNXM40333; chebi:456216), C10H12N5O10P2, charge -3, SMILES NC1=NC=NC2=C1N=CN2[C@@H]1O[C@H](COP(=O)([O-])OP(=O)([O-])[O-])[C@@H](O)[C@H]1O
- PHOSPHO-RCSC (MNXM680544; seedM:cpd29518)

The same reaction in each source database:
- ModelSEED rxn28140 (RCSC-RXN.c): ATP + RCSC-MONOMER = ADP + PHOSPHO-RCSC
